Reaction: 2-Formylglutarate + NADH = 2-(Hydroxymethyl)glutarate + NAD(+)
Not balanced or not checked.

The same reaction in each source database:
- SABIO-RK: NAD+ + 2-(Hydroxymethyl)glutarate = NADH + 2-Formylglutarate

Names: 2-hydroxymethylglutarate dehydrogenase
EC numbers: 1.1.1.291 (2-hydroxymethylglutarate dehydrogenase)
Source identifiers: SABIO-RK 14710
MetaNetX MNXR172544
